Organism: Pseudomonas aeruginosa PAO1
Location: Cytoplasmic Membrane
General function: peptide transport, oligopeptide transport
Specific function: ATPase activity, ATP binding, nucleotide binding, oligopeptide transporter activity

## Gene Ontology
Function: ATPase activity; ATP binding; nucleotide binding; oligopeptide transporter activity
Process: peptide transport; oligopeptide transport

Protein: NppD probable ATP-binding component of ABC transporter (nppD, PA1807); also called oppE